Calcimycin
organism not stated, Comparative Toxicogenomics Database, MeSH D000001

Calcimycin results in increased activity of protein:
- CKB (PMID 2822142)

Calcimycin results in increased expression of protein:
- HSPA5 (PMID 8818631)

Interactions in context:
- [Diamide co-treated with Calcimycin co-treated with Arachidonic Acid] results in increased activity of ALOX5 protein (PMID 11698504)
- [Hydrogen Peroxide co-treated with Calcimycin co-treated with Arachidonic Acid] results in increased activity of ALOX5 protein (PMID 11698504)
- [oxophenylarsine co-treated with Calcimycin co-treated with Arachidonic Acid] results in increased activity of ALOX5 protein (PMID 11698504)
- [Potassium Chloride co-treated with Calcimycin co-treated with Arachidonic Acid] results in increased activity of ALOX5 protein (PMID 11698504)
- SB 203580 inhibits the reaction [[Hydrogen Peroxide co-treated with Calcimycin co-treated with Arachidonic Acid] results in increased activity of ALOX5 protein] (PMID 11698504)
- SB 203580 inhibits the reaction [[Sodium Chloride co-treated with Calcimycin co-treated with Arachidonic Acid] results in increased activity of ALOX5 protein] (PMID 11698504)
- [sodium arsenite co-treated with Calcimycin co-treated with Arachidonic Acid] results in increased activity of ALOX5 protein (PMID 11698504)
- [Sodium Chloride co-treated with Calcimycin co-treated with Arachidonic Acid] results in increased activity of ALOX5 protein (PMID 11698504)
- [Sorbitol co-treated with Calcimycin co-treated with Arachidonic Acid] results in increased activity of ALOX5 protein (PMID 11698504)
- [TNF protein co-treated with Calcimycin co-treated with Arachidonic Acid] results in increased activity of ALOX5 protein (PMID 11698504)
- [Vanadates co-treated with Calcimycin co-treated with Arachidonic Acid] results in increased activity of ALOX5 protein (PMID 11698504)

Effects on cell and tissue processes:
- Calcimycin results in increased histamine secretion mediated by immunoglobulin, in Basophils (PMID 2434591)
- Calcimycin results in increased leukotriene biosynthetic process (PMID 10779545)
- Calcimycin results in increased leukotriene biosynthetic process, in Leukocytes (PMID 8273557)
- ETH 615 inhibits the reaction [Calcimycin results in increased leukotriene biosynthetic process], in Leukocytes (PMID 8273557)
- Calcimycin results in increased neutrophil activation, in Neutrophils (PMID 3667109)
- Calcium affects the reaction [Calcimycin results in increased neutrophil activation], in Neutrophils (PMID 3667109)
- defibrotide inhibits the reaction [Calcimycin results in increased neutrophil activation], in Neutrophils (PMID 3667109)
- Theophylline inhibits the reaction [defibrotide inhibits the reaction [Calcimycin results in increased neutrophil activation]], in Neutrophils (PMID 3667109)
- Calcimycin inhibits the reaction [PIKFYVE gene mutant form results in decreased phagosome acidification], in Macrophages (PMID 30295876)
- 3,3',4,5'-tetrahydroxystilbene affects the reaction [[Tetradecanoylphorbol Acetate co-treated with Calcimycin] affects regulation of cytokine production], in Mast Cells (PMID 23426871)
- [Tetradecanoylphorbol Acetate co-treated with Calcimycin] affects regulation of cytokine production, in Mast Cells (PMID 23426871)
- SOD1 protein promotes the reaction [Calcimycin results in increased vasodilation], in Blood Vessels (PMID 9024144)
